MNXR175437: FEFDCP-RXN.c

Reaction: 8 Oxidized-ferredoxins (MNXM588581) + Reduced-nitrogenase-reductases (MNXM681096) = Oxidized-nitrogenase-reductases (MNXM588585) + 8 Reduced-ferredoxins (MNXM681091)
Not balanced or not checked.
Compounds:
- Oxidized-ferredoxins (MNXM588581; seedM:cpd27757), Fe2S2*8, charge 6, SMILES [*][*][Fe+3]1([*][*])S[Fe+3]([*][*])([*][*])S1
- Reduced-nitrogenase-reductases (MNXM681096; seedM:cpd28087)
- Oxidized-nitrogenase-reductases (MNXM588585; seedM:cpd27762)
- Reduced-ferredoxins (MNXM681091; seedM:cpd28082), Fe2S2*8, charge 5, SMILES [*][*][Fe+2]1([*][*])S[Fe+3]([*][*])([*][*])S1

The same reaction in each source database:
- ModelSEED rxn19697 (FEFDCP-RXN.c): Oxidized-nitrogenase-reductases + 8 Reduced-ferredoxins = 8 Oxidized-ferredoxins + Reduced-nitrogenase-reductases
